# skeletal.muscle.psoas
Organism: Homo sapiens
Source: TFcensus, tissue

Members (10):
1. BCL6, MYF6, MYNN, NEUROD2, NFIC, NR2C2, NR4A3, YBX3, ZBTB16, ZNF7